D-galactarate degradation I

Source: MetaCyc pathway diagram

Processes:
1. D-galactarate => H2O + 5-dehydro-4-deoxy-D-glucarate
   catalysed by: D-galactarate dehydratase; GarD (needs or is activated by 2-mercaptoethanol, Fe2+) (inhibited by cacodylate, potassium cyanide, phosphate, diphosphate, citrate)
2. 5-dehydro-4-deoxy-D-glucarate <=> tartronate semialdehyde + pyruvate
   catalysed by: GarL (needs or is activated by Mg2+) (inhibited by D-galactarate, bromide, chloride, a pentaric acid, a hexaric acid, EDTA, a hexonic acid, acetate, KDGP, D-glucarate, hydrogen cyanide, ketodeoxyheptonate, nitrate, fluoride, 2-keto-D-gluconate, Kdo, a hexuronate, diphosphate, a tetrarate, a xylarate)
3. NAD(P)H + H+ + tartronate semialdehyde => D-glycerate + NAD(P)+
4. D-glycerate + ATP => H+ + ADP + 2-phospho-D-glycerate
   catalysed by: GlxK; glycerate 2-kinase (needs or is activated by ammonium, K+); glycerate 2-kinase; GarK; GckA

Identifier: GALACTARDEG-PWY
